Organism: Homo sapiens

Regulation collected from pathway and interaction resources:
1. AR (Androgen receptor) regulates transcription of [this gene product] [HTRIdb; PMID 20610535]
2. FOXP3 (Forkhead box protein P3) regulates transcription of [this gene product] [HTRIdb; PMID 20554955]
3. Small molecules without a cited paper, each acts on [this gene product]: 6253 [CancerDrugsDB]

Intercellular roles and location: intracellular, transmembrane

Target: MED12L
Identifier: Q86YW9
Protein name: Mediator of RNA polymerase II transcription subunit 12-like protein